Cross-talk in NAD+ metabolism – insights from Saccharomyces cerevisiae
Cross-talk in NAD+ metabolism – insights from Saccharomyces cerevisiae. Christol James Theoga Raj, et al. Curr Genet. ;65(5):1113-1119. PMC6744962, F1

NAD+ can be synthesized de novo or salvaged from intermediates and small precursors such as NA, NAM and NR. Yeast cells also release and re-uptake these precursors. The de novo NAD+synthesis (left panel) is mediated by Bna2,7,4,5,1,6 proteins leading to the production of NaMN. The NA/NAM salvage pathway (center panel) also produces NaMN, which is then converted to NaAD and NAD+ by Nma1/2 and Qns1, respectively. NR salvage (right panel) connects to the NA/NAM salvage pathway by Urh1, Pnp1 and Meu1. NR turns into NMN by Nrk1, which is then converted to NAD+ by Nma1, Nma2 and Pof1. For clarity, this model centers on NA/NAM salvage (highlighted with bold black arrows) because standard growth media contain abundant NA. Arrows with dashed lines indicate the mechanisms of these pathways remain largely unclear. NA, nicotinic acid. NAM, nicotinamide. NR, nicotinamide riboside. QA, quinolinic acid. L-TRP, L-tryptophan. NFK, N-formylkynurenine. L-KYN, L-kynurenine. 3-HK, 3-hydroxykynurenine. 3-HA, 3-hydroxyanthranilic acid. NaMN, nicotinic acid mononucleotide. NaAD, deamido-NAD+. NMN, nicotinamide mononucleotide. Abbreviations of protein names are shown in parentheses. Bna2, tryptophan 2,3-dioxygenase. Bna7, kynurenine formamidase. Bna4, kynurenine 3-monooxygenase. Bna5, kynureninase. Bna1, 3-hydroxyanthranilate 3,4-dioxygenase. Bna6, quinolinic acid phosphoribosyl transferase. Nma1/2, NaMN/NMN adenylyltransferase. Qns1, glutamine-dependent NAD+ synthetase. Npt1, nicotinic acid phosphoribosyl transferase. Pnc1, nicotinamide deamidase. Sir2 family, NAD+- dependent protein deacetylases. Urh1, Pnp1 and Meu1, nucleosidases. Nrk1, NR kinase. Isn1 and Sdt1, nucelotidases. Pho8 and Pho5, phosphatases. Pof1, NMN adenylyltransferase. Tna1, NA and QA transporter. Nrt1, NR transporter.

Automatic matches of the figure's words to Homo sapiens gene names (unchecked): FMR1, STAC3, PTPN13, SLC25A33, SLC17A1, SIRT2, SIRT1, NMRK1
